Curated chemical-gene interactions, Comparative Toxicogenomics Database
Organism: Mus musculus

Interactions in context:
- [APP protein mutant form co-treated with PSEN1 protein mutant form] results in decreased abundance of the compound (PMID 39172838)
- IDO1 protein affects the reaction [[APP protein mutant form co-treated with PSEN1 protein mutant form] results in decreased abundance of the compound] (PMID 39172838)
- the compound inhibits the reaction [TNF protein results in increased expression of CCL11 mRNA] (PMID 23707484)
- the compound inhibits the reaction [TNF protein results in increased expression of CCL11 protein] (PMID 23707484)
- the compound inhibits the reaction [TNF protein results in increased expression of CCR3 protein] (PMID 23707484)
- the compound inhibits the reaction [TNF protein results in increased expression of ICAM1 protein] (PMID 23707484)
- LEPR affects the abundance of the compound (PMID 20567778)
- the compound inhibits the reaction [TNF protein results in increased phosphorylation of NFKBIA protein] (PMID 23707484)
- the compound inhibits the reaction [TNF protein affects the localization of RELA protein] (PMID 23707484)
- the compound inhibits the reaction [TNF protein results in increased expression of VCAM1 protein] (PMID 23707484)

Effects on cell and tissue processes:
- the compound inhibits the reaction [TNF protein results in increased cellular response to tumor necrosis factor], in NIH 3T3 Cells (PMID 23707484)
- celastrol inhibits the reaction [[Dietary Fats affects dicarboxylic acid metabolic process] which results in decreased abundance of the compound], in Quadriceps Muscle (PMID 35679966)
- [Dietary Fats affects dicarboxylic acid metabolic process] which results in decreased abundance of the compound, in Quadriceps Muscle (PMID 35679966)
- [Cisplatin affects fumarate metabolic process] which results in increased abundance of the compound, in Heart (PMID 36100043)
- [Docetaxel affects fumarate metabolic process] which results in decreased abundance of the compound, in Serum (PMID 36100043)
- [Docetaxel affects fumarate metabolic process] which results in increased abundance of the compound, in Heart (PMID 36100043)
- [Doxorubicin affects fumarate metabolic process] which results in decreased abundance of the compound, in Kidney (PMID 36100043)
- [Doxorubicin affects fumarate metabolic process] which results in increased abundance of the compound, in Heart (PMID 36100043)
- [Doxorubicin affects fumarate metabolic process] which results in increased abundance of the compound, in Liver (PMID 36100043)
- [Doxorubicin affects fumarate metabolic process] which results in increased abundance of the compound, in Lung (PMID 36100043)
- [methylone results in increased fumarate metabolic process] which results in increased abundance of the compound, in Hepatocytes, Cells, Cultured (PMID 31494693)
- the compound affects negative regulation of I-kappaB kinase/NF-kappaB signaling, in NIH 3T3 Cells (PMID 23707484)
- [methylone affects organic acid biosynthetic process] which results in increased abundance of the compound, in Hepatocytes, Cells, Cultured (PMID 31494693)
- the compound inhibits the reaction [MAP3K3 protein affects positive regulation of NF-kappaB transcription factor activity], in NIH 3T3 Cells (PMID 23707484)
- the compound inhibits the reaction [TRADD protein affects positive regulation of NF-kappaB transcription factor activity], in NIH 3T3 Cells (PMID 23707484)
- the compound inhibits the reaction [TRAF2 protein affects positive regulation of NF-kappaB transcription factor activity], in NIH 3T3 Cells (PMID 23707484)
- the compound inhibits the reaction [TNF protein affects positive regulation of NIK/NF-kappaB signaling], in NIH 3T3 Cells (PMID 23707484)
- AHR gene alternative form affects the reaction [[beta-Naphthoflavone affects primary metabolic process] which results in increased abundance of the compound], in Mammary Glands, Animal (PMID 29521512)
- [beta-Naphthoflavone affects primary metabolic process] which results in increased abundance of the compound, in Mammary Glands, Animal (PMID 29521512)
- the compound results in decreased regulation of p38MAPK cascade, in NIH 3T3 Cells (PMID 23707484)
- [aristolochic acid I affects regulation of primary metabolic process] which affects the abundance of the compound, in Testis (PMID 31009690)
- [bisphenol A affects regulation of primary metabolic process] which results in decreased abundance of the compound, in Serum (PMID 30208560)
- [[bisphenol A co-treated with sodium arsenite] affects regulation of primary metabolic process] which results in decreased abundance of the compound, in Serum (PMID 30208560)
- [sodium arsenite affects regulation of primary metabolic process] which results in decreased abundance of the compound, in Serum (PMID 30208560)
- [1,3-butadiene affects tricarboxylic acid cycle] which results in increased abundance of the compound, in Lung (PMID 34648870)
- [beta-hexachlorocyclohexane affects tricarboxylic acid cycle] which results in decreased abundance of the compound, in Liver (PMID 28397872)
- [ferrostatin-1 results in increased tricarboxylic acid cycle] which results in increased abundance of the compound, in Hepatocytes, Cell Line, Tumor (PMID 34401974)
- [[Pyridostigmine Bromide co-treated with Permethrin] affects tricarboxylic acid cycle] which results in decreased abundance of the compound, in Brain (PMID 27984134)
- [sodium arsenite affects tricarboxylic acid cycle] which results in increased abundance of the compound, in Serum (PMID 25367288)

Compound: fumaric acid (MeSH C032005)
